6-(methylamino)pyrido(3,4-d)pyrimidine
Homo sapiens, Comparative Toxicogenomics Database, MeSH C107875

6-(methylamino)pyrido(3,4-d)pyrimidine results in decreased activity of protein:
- CDK2, EGFR, ERBB2, ERBB3, ERBB4 (PMID 15572027)

6-(methylamino)pyrido(3,4-d)pyrimidine results in increased expression of protein:
- CDKN1B, RBL2 (PMID 15572027)

6-(methylamino)pyrido(3,4-d)pyrimidine results in decreased secretion of protein:
- AREG (PMID 15615697)

6-(methylamino)pyrido(3,4-d)pyrimidine results in decreased phosphorylation of protein:
- RB1 (PMID 15572027)

6-(methylamino)pyrido(3,4-d)pyrimidine results in decreased expression of protein:
- RBL1 (PMID 15572027)
